Target: GJB3
Organism: Homo sapiens
Identifier: O75712
Protein name: Gap junction beta-3 protein

Regulation collected from pathway and interaction resources:
Binding partners, no direction known: GJB2 [SPIKE; PMID 19050930]

Intercellular roles and location: cell surface, extracellular, gap junction, intracellular, plasma membrane, receptor, transmembrane